Relations of Homo sapiens CA6 in Comparative Toxicogenomics Database, through Pathway Commons
Pathway Commons computed the links between genes from records about chemicals. Many just mean that two genes share a chemical or a treatment in the cited papers.

CA6 has its state changed by SLC19A3 [PMID 26528626, 30344913]; SLC22A2 [PMID 16006492, 30344913]; SLC22A8 [PMID 15319347, 15496291, 16006492, 16291876, 30344913].
CA6 is affected by 1-nitropyrene [PMID 19041380]; 2-palmitoylglycerol [PMID 37199045]; Arsenic [PMID 18414638]; acetazolamide; aflatoxin B1 [PMID 30157460]; all-trans-retinoic acid [PMID 16054129]; carmustine [PMID 15980968]; famotidine; nickel atom [PMID 24768652]; oryzalin; perfluorohexanesulfonic acid [PMID 25812627]; perfluorooctane-1-sulfonic acid [PMID 25812627]; perfluorooctanoic acid [PMID 25812627].